MNXR198227: UDP-glucose:anthocyanidin 3-O-D-glucosyltransferase

Reaction: UDP + pelargonidin 3-O-beta-D-glucoside = UDP-alpha-D-glucose + pelargonidin
Mass and charge balanced.
Compounds:
- UDP (MNXM1102128; chebi:58223), C9H11N2O12P2, charge -3, SMILES O=C1C=CN([C@@H]2O[C@H](COP(=O)([O-])OP(=O)([O-])[O-])[C@@H](O)[C@H]2O)C(=O)N1
- pelargonidin 3-O-beta-D-glucoside (MNXM1368463; chebi:144778), C21H20O10, charge 0, SMILES [O-]C1=C2C=C(O[C@@H]3O[C@H](CO)[C@@H](O)[C@H](O)[C@H]3O)C(C3=CC=C(O)C=C3)=[O+]C2=CC(O)=C1
- UDP-alpha-D-glucose (MNXM1364019; chebi:58885), C15H22N2O17P2, charge -2, SMILES O=C1C=CN([C@@H]2O[C@H](COP(=O)([O-])OP(=O)([O-])O[C@H]3O[C@H](CO)[C@@H](O)[C@H](O)[C@H]3O)[C@@H](O)[C@H]2O)C(=O)N1
- pelargonidin (MNXM1369123; chebi:144777), C15H9O5, charge -1, SMILES [O-]C1=CC2=C([O-])C=C(O)C=C2[O+]=C1C1=CC=C(O)C=C1
EC numbers: 2.4.1.115 (anthocyanidin 3-O-glucosyltransferase)

The same reaction in each source database:
- KEGG R06534 (UDP-glucose:anthocyanidin 3-O-D-glucosyltransferase): Pelargonidin + UDP-glucose <=> Pelargonidin 3-O-glucoside + UDP
- MetaCyc PELUDP-RXN: UDP-alpha-D-glucose + pelargonidin => UDP + pelargonidin-3-O-beta-D-glucoside
- Rhea 61504: pelargonidin + UDP-alpha-D-glucose = pelargonidin 3-O-beta-D-glucoside + UDP
